EC 4.2.1.120: 4-hydroxybutanoyl-CoA dehydratase (BRENDA)
BRENDA pathways: CO2 fixation in Crenarchaeota
MetaCyc pathways: 3-hydroxypropanoate/4-hydroxybutanate cycle; 4-aminobutanoate degradation V; crotonyl-CoA/ethylmalonyl-CoA/hydroxybutyryl-CoA cycle (engineered); succinate fermentation to butanoate

Protein:
- Clostridium kluyveri, Clostridium aminobutyricum, Metallosphaera sedula [Scherf 1994, Scherf 1993, Friedrich 2008, Gerhardt 2000, Mueh 1996, Cinkaya 1997, Scott 2004, Muh 1997, Willadsen 1990, Berg 2007]
- abfD (P55792); Clostridium aminobutyricum [Martins 2004, Zhang 2015]
- Igni_0595 (A8AA25); Ignicoccus hospitalis, Ignicoccus hospitalis DSM 18386 [Huber 2008]
- Msed_1321 (A4YGC7); Metallosphaera sedula, Metallosphaera sedula DSM 5348 [Hawkins 2014]
- Tneu_0422 (B1YBY6); Pyrobaculum neutrophilum, Pyrobaculum neutrophilum DSM 2338 [Ramos-Vera 2010]

Reaction and mechanism:
- 4-hydroxybutanoyl-CoA = (E)-but-2-enoyl-CoA + H2O (cleavage is achieved by a FAD-dependent oxidation of 4-hydroxybutanoyl-CoA to 4-hydroxycrotonyl-CoA. In a second step, the hydroxyl group is substituted by a hydride derived from the now reduced FAD in an SN2' reaction leading to vinylacetyl-CoA. Isomerization yields crotonyl-CoA); Clostridium aminobutyricum [Scherf 1993]
- 4-hydroxybutanoyl-CoA = (E)-but-2-enoyl-CoA + H2O (mechanism includes a direct dehydration of of 4-hydroxybutanoyl-CoA to vinylacetyl-CoA); Clostridium aminobutyricum [Willadsen 1990]
- 4-hydroxybutanoyl-CoA = (E)-but-2-enoyl-CoA + H2O (mechanism involves transient one-electron oxidation of the substrate to activate the beta-C-H-bond. the 4Fe-4S-center could serve a structural role and/or as Lewis acid facilitating the leaving of the hydroxyl group); Clostridium aminobutyricum [Mueh 1996]
- 4-hydroxybutanoyl-CoA = (E)-but-2-enoyl-CoA + H2O (substrate-induced radical formation in 4-hydroxybutyryl-CoA dehydratase from Clostridium aminobutyricum. The conversion of 4-hydroxybutyryl-CoA to crotonyl-CoA involves the abstraction of the 2Re and 3Si protons. The FAD semiquinone rather than the FAD quinone oxidizes the enolate (or, in the reverse direction, the dienolate) to the enoxy radical (dienoxy radical). The FADH- anion formed, in combination with the T190/E257 dyad, probably acts as a more efficient base to remove the 3Si proton. Reaction mechanism with amino acids proposed to be involved, overview. The release of H2O from Fe1 of the [4Fe-4S]2+ cluster can be facilitated by reduction to [4Fe-4S]+); Clostridium aminobutyricum [Zhang 2015]
- 4-hydroxybutanoyl-CoA = (E)-but-2-enoyl-CoA + H2O (the pro-(S) hydrogen atom is stereospecifically abstracted from C-3 of 4-hydroxybutanoyl-CoA, and this atom is not returned to C-4); Clostridium aminobutyricum [Scott 2004]

Natural substrates and products:
- 4-aminobutyryl-CoA <=> ? + H2O (the natural substrate is 4-aminobutyrate); Clostridium aminobutyricum [Zhang 2015]
- 4-hydroxybutanoyl-CoA -> (E)-but-2-enoyl-CoA + H2O (the enzyme is part of autotrophic CO2 fixation pathway in archaea; product: i.e. crotonyl-CoA); Ignicoccus hospitalis, Ignicoccus hospitalis DSM 18386 [Huber 2008]
- 4-hydroxybutanoyl-CoA -> but-3-enoyl-CoA + H2O; Metallosphaera sedula [Berg 2007]
- 4-hydroxybutanoyl-CoA -> crotonyl-CoA + H2O (the enzyme is involved in the 3-hydroxypropionate/4-hydroxybutyrate carbon fixation pathway); Metallosphaera sedula, Metallosphaera sedula DSM 5348 [Hawkins 2014]

Substrates and products:
- 4-hydroxybutyryl-CoA dehydratase (4HBD) from Clostridium aminobutyricum catalyzes the reversible dehydration of 4-hydroxybutyryl-CoA to crotonyl-CoA and the irreversible isomerization of vinylacetyl-CoA to crotonyl-CoA. Specific activity of enzyme 4HBD is measured anaerobically in a coupled assay based on determining the amount of crotonyl-CoA formed by beta-oxidation to acetyl-CoA; Clostridium aminobutyricum [Zhang 2015]
- enzyme has an intrinsic vinylacetyl-CoA isomerase activity; Clostridium kluyveri [Scherf 1994]
- no substrate: cyclopropylcarboxyl-CoA; Clostridium aminobutyricum [Scherf 1993]
- 4-hydroxybutanoyl-CoA -> (E)-but-2-enoyl-CoA + H2O (product: i.e. crotonyl-CoA); Ignicoccus hospitalis, Ignicoccus hospitalis DSM 18386 [Huber 2008]
- 4-hydroxybutanoyl-CoA -> but-3-enoyl-CoA + H2O; Clostridium kluyveri [Scherf 1994]
- 4-hydroxybutanoyl-CoA -> but-3-enoyl-CoA + H2O (selective removal of the (2Re)-hydrogen atom. The stereochemical course at C2 and C3 can be described as anti elimination of the two hydrogen atoms, which is identical to that of acyl-CoA dehydrogenases. The formation of the methyl group of crotonyl-CoA from the hydroxymethyl group of 4-hydroxybutanoyl-CoA occurs with retention of configuration); Clostridium aminobutyricum [Friedrich 2008]
- 4-hydroxybutanoyl-CoA -> crotonyl-CoA + H2O; Metallosphaera sedula, Metallosphaera sedula DSM 5348 [Hawkins 2014]
- 4-hydroxybutanoyl-CoA <=> but-3-enoyl-CoA + H2O (reaction involves cleavage of an unactivated C-H bond at the beta-carbon); Clostridium aminobutyricum [Cinkaya 1997]
- 4-hydroxybutanoyl-CoA <=> vinylacetyl-CoA + H2O; Clostridium aminobutyricum [Scherf 1993]
- 4-hydroxybutyryl-CoA <=> crotonyl-CoA + H2O; Clostridium aminobutyricum [Zhang 2015]

Cofactors:
- 4Fe-4S-center; Clostridium aminobutyricum [Cinkaya 1997]
- 4Fe-4S-center (Fe-S-cluster is difficult to reduce. No equilibration of electrons between the flavin and the Fe-S-center); Clostridium aminobutyricum [Mueh 1996]
- 4Fe-4S-center (a [4Fe-4S]2+ cluster, coordinated by three cysteine and one histidine residues, is located 7 A from the Re-side of a flavin adenine dinucleotide moiety); Clostridium aminobutyricum [Martins 2004]
- 4Fe-4S-center (enzyme shows [4Fe-4S]2+ clusters, two clusters/homotetramer. The four iron atoms in each cluster are coordinated in an identical fashion, and there is no direct interaction with substrates. The Fe-S clusters serve a structural rather than a catalytic role in 4-hydroxybutyryl-CoA dehydratase); Clostridium aminobutyricum [Muh 1997]
- 4Fe-4S-center (one 4Fe-4S-center per subunit); Clostridium aminobutyricum [Gerhardt 2000]
- [4Fe-4S]-center (the enzyme contains one [4Fe-4S]2x02 cluster per enzyme tetramer, reconstitution of the [4Fe-4S] cluster in the purified enzyme with FeCl3 and Na2S); Clostridium aminobutyricum [Zhang 2015]
- FAD (2 mol FAD per mol of enzyme); Clostridium kluyveri [Scherf 1994]
- FAD (2 mol per mol of enzyme); Clostridium aminobutyricum [Scherf 1993]
- FAD (a [4Fe-4S]2+cluster, coordinated by three cysteine and one histidine residues, is located 7 A from the Re-side of a flavin adenine dinucleotide moiety); Clostridium aminobutyricum [Martins 2004]
- FAD (one FAD per enzyme subunit, FAD contents of enzyme mutants compared to the wild-type, overview); Clostridium aminobutyricum [Zhang 2015]
- FAD (protein-bound FAD, is easily reduced to the semiquinone and only slowly to the hydroquinone. No equilibration of electrons between the flavin and the Fe-S-center); Clostridium aminobutyricum [Mueh 1996]
- FAD (substrate interacts with the flavin. Partial reduction of the enzyme using dithionite results in formation of a neutral flavin semiquinone, which may interact with the 4Fe-4S-center); Clostridium aminobutyricum [Cinkaya 1997]

Metals and ions:
- Fe2+ (non-heme iron in a [4Fe-4S]-center, iron and FAD contents of enzyme mutants compared to the wild-type, non-heme iron is quantified with the iron chelator 3-(2-pyridyl)-5,6-bis(5-sulfo-2-furyl)-1,2,4-triazine (disodium salt trihydrate), overview); Clostridium aminobutyricum [Zhang 2015]
- Iron (13.6 mol iron per mol of enzyme); Clostridium kluyveri [Scherf 1994]
- Iron (16 mol per mol of enzyme, plus 14 mol sulfur per mol of enzyme); Clostridium aminobutyricum [Scherf 1993]
- Iron (enzyme shows [4Fe-4S]2+ clusters, two clusters/homotetramer. The four iron atoms in each cluster are coordinated in an identical fashion, and there is no direct interaction with substrates. The Fe-S clusters serve a structural rather than a catalytic role in 4-hydroxybutyryl-CoA dehydratase); Clostridium aminobutyricum [Muh 1997]

Activators (+):
- enzyme does not require ATP, MgCl2, and Ti(III)citrate; Clostridium aminobutyricum [Scherf 1993]

Inhibitors (-):
- enzyme is not inactivated by 5 mM 4-nitrophenol, 5 mM chloramphenicol, and 5 mM hydroxylamine; Clostridium aminobutyricum [Scherf 1993]
- Dithionite (inactivation, oxidation with potassium hexacyanoferrate(III) results in up to 84% reactivation); Clostridium kluyveri [Scherf 1994]

KM:
- 0.05 mM for 4-hydroxybutanoyl-CoA (pH 9.0, 25°C); Clostridium aminobutyricum [Scherf 1993]
- 0.15 mM for 4-hydroxybutanoyl-CoA (pH 8.0, 70°C); Metallosphaera sedula [Hawkins 2014]

kcat:
- 2.1 s-1 for 4-hydroxybutanoyl-CoA (pH 8.0, 70°C); Metallosphaera sedula [Hawkins 2014]

kcat/KM:
- 14 mM-1 s-1 for 4-hydroxybutanoyl-CoA (pH 8.0, 70°C); Metallosphaera sedula [Hawkins 2014]

Specific activity:
- 0.04 µmol/min/mg (65°C); Metallosphaera sedula [Berg 2007]
- 0.1 µmol/min/mg (40°C, pH and temperature not specified in the publication); Ignicoccus hospitalis [Huber 2008]
- 12.5 µmol/min/mg (pH 9.0, 25°C); Clostridium aminobutyricum [Scherf 1993]
- 2.2 µmol/min/mg (purified recombinant wild-type enzyme, pH 7.4, 22°C); Clostridium aminobutyricum [Zhang 2015]
- 4.5 µmol/min/mg (purified recombinant wild-type enzyme reconstituted with FeCl3 and Na2S, pH 7.4, 22°C); Clostridium aminobutyricum [Zhang 2015]
- 7.38 µmol/min/mg; Clostridium kluyveri [Scherf 1994]

Function:
- kinetic isotope effects with regiospecifically 2H-labeled 4-hydroxybutyrates and isolated enzyme 4HBD; Clostridium aminobutyricum [Zhang 2015]
- physiological function (enzyme is part of an autotrophic 3-hydroxypropionate/4-hydroxybutyrate carbon dioxide assimilation pathway in Metallospaera sedula. In the pathway, CO2 is fixed with acetyl-CoA/propionyl-CoA carboxylase as key carboxylating enzyme. One acetyl-CoA and two bicarbonate molecules are reductively converted via 3-hydroxypropionate to succinyl-CoA); Metallosphaera sedula [Berg 2007]
- physiological function (the enzyme is involved in autotrophic CO2 fixation); Pyrobaculum neutrophilum [Ramos-Vera 2010]
- physiological function (the enzyme is involved in the 3-hydroxypropionate/4-hydroxybutyrate carbon fixation pathway); Metallosphaera sedula [Hawkins 2014]
- physiological function (the enzyme is part of autotrophic CO2 fixation pathway in archaea); Ignicoccus hospitalis [Huber 2008]

Expression:
- down-regulated (approximately 10fold downregulated in presence of acetate, 4-hydroxybutyrate, succinate or pyruvate); Pyrobaculum neutrophilum [Ramos-Vera 2010]

Localisation:
- membrane (enzyme is largely membrane- or particle-bound and may be solubilized by detergent); Clostridium aminobutyricum [Willadsen 1990]
- soluble (high enzymic activity in anaerobically grown cell extract grown on succinate plus ethanol); Clostridium kluyveri [Scherf 1994]

Source tissue:
- culture condition:4-hydroxybutyrate-grown cell; Pyrobaculum neutrophilum [Ramos-Vera 2010]
- culture condition:acetate-grown cell; Pyrobaculum neutrophilum [Ramos-Vera 2010]
- culture condition:autotrophically-grown cell; Pyrobaculum neutrophilum [Ramos-Vera 2010]
- culture condition:pyruvate-grown cell; Pyrobaculum neutrophilum [Ramos-Vera 2010]
- culture condition:succinate-grown cell; Pyrobaculum neutrophilum [Ramos-Vera 2010]

Variants:
- iron and FAD contents of enzyme mutants compared to the wild-type, mutant phenotypes, overview; Clostridium aminobutyricum [Zhang 2015]
- A460G (site-directed mutagenesis, the mutant shows highly reduced enzyme activity and forms tetramers); Clostridium aminobutyricum [Zhang 2015]
- C103A (site-directed mutagenesis of a catalytic residue, inactive mutant with monomeric, dimeric, or tetrameric subunit composition compared to wild-type); Clostridium aminobutyricum [Zhang 2015]
- C299A (site-directed mutagenesis of a catalytic residue, inactive mutant with monomeric, dimeric, or tetrameric subunit composition compared to wild-type); Clostridium aminobutyricum [Zhang 2015]
- C99A (site-directed mutagenesis of a catalytic residue, inactive mutant with monomeric, dimeric, or tetrameric subunit composition compared to wild-type); Clostridium aminobutyricum [Zhang 2015]
- E257Q (site-directed mutagenesis, inactive mutant forming tetramers); Clostridium aminobutyricum [Zhang 2015]
- E455Q (site-directed mutagenesis, inactive mutant forming tetramers); Clostridium aminobutyricum [Zhang 2015]
- H292C (site-directed mutagenesis of a catalytic residue, inactive mutant with dimeric or tetrameric subunit composition compared to wild-type); Clostridium aminobutyricum [Zhang 2015]
- H292E (site-directed mutagenesis of a catalytic residue, inactive mutant with tetrameric subunit composition compared to wild-type); Clostridium aminobutyricum [Zhang 2015]
- K300Q (site-directed mutagenesis, the mutant shows highly reduced enzyme activity and forms tetramers); Clostridium aminobutyricum [Zhang 2015]
- M149S (site-directed mutagenesis, the mutant shows highly reduced enzyme activity and forms tetramers); Clostridium aminobutyricum [Zhang 2015]
- Q101E (site-directed mutagenesis, the mutant shows highly reduced enzyme activity and forms tetramers); Clostridium aminobutyricum [Zhang 2015]
- R90N (site-directed mutagenesis, the mutant shows highly reduced enzyme activity and forms tetramers); Clostridium aminobutyricum [Zhang 2015]
- T190V (site-directed mutagenesis, almost inactive mutant forming tetramers); Clostridium aminobutyricum [Zhang 2015]
- T190V (site-directed mutagenesis, the mutant shows highly reduced enzyme activity and forms tetramers); Clostridium aminobutyricum [Zhang 2015]
- Y296F (site-directed mutagenesis, almost inactive mutant forming tetramers); Clostridium aminobutyricum [Zhang 2015]
- Y296W (site-directed mutagenesis, inactive mutant); Clostridium aminobutyricum [Zhang 2015]

Subunits:
- some enzyme mutant show altered subunit compositions, overview; Clostridium aminobutyricum [Zhang 2015]
- homotetramer (wild-type enzyme); Clostridium aminobutyricum [Zhang 2015]
- tetramer (4 * 56000, SDS-PAGE); Clostridium aminobutyricum [Scherf 1993]
- tetramer (4 * 59000, SDS-PAGE); Clostridium kluyveri [Scherf 1994]

Molecular weight:
- 232000 Da (gel filtration); Clostridium aminobutyricum [Scherf 1993]
- 237000 Da (gel filtration); Clostridium kluyveri [Scherf 1994]
- 56000 Da (4 * 56000, SDS-PAGE); Clostridium aminobutyricum [Scherf 1993]
- 59000 Da (4 * 59000, SDS-PAGE); Clostridium kluyveri [Scherf 1994]

pH optimum:
- 7.4 (assay at); Clostridium aminobutyricum [Zhang 2015]
- 8 (assay at); Metallosphaera sedula [Hawkins 2014]

Temperature optimum:
- 22 °C (assay at room temperature); Clostridium aminobutyricum [Zhang 2015]
- 40 °C (assay at); Ignicoccus hospitalis [Huber 2008]
- 65 °C (assay at); Pyrobaculum neutrophilum [Ramos-Vera 2010]
- 70 °C (assay at); Metallosphaera sedula [Hawkins 2014]

Stability:
- stable under anaerobic conditions; Clostridium aminobutyricum [Willadsen 1990]

Oxidation stability:
- exposure to air leads to irreversible inactivation; Clostridium kluyveri [Scherf 1994]
- exposure to air results in initial activation followed by irreversible inactivation; Clostridium aminobutyricum [Scherf 1993]
- inactivation by oxygen; Clostridium aminobutyricum [Willadsen 1990]
- upon exposure to air at 0°C, complete loss of dehydration activity within 40 min; Clostridium aminobutyricum [Mueh 1996]

Crystal structure:
- to 1.6 A resolution. A [4Fe-4S]2+ cluster, coordinated by three cysteine and one histidine residues, is located 7 A from the Re-side of a flavin adenine dinucleotide moiety. The substrate can be bound between the [4Fe-4S]2+ cluster and the FAD with both cofactors contributing to its radical activation and catalytic conversio; Clostridium aminobutyricum [Martins 2004]

Cloning:
- expression in Escherichia coli; Clostridium aminobutyricum, Pyrobaculum neutrophilum [Gerhardt 2000, Ramos-Vera 2010]
- gene abfD, recombinant expression of C-terminally Strep-tagged wild-type and mutant enzymes in Escherichia coli strain BL21(DE3), method evaluation and optimization, addition of Fe is required; Clostridium aminobutyricum [Zhang 2015]
- recombinantly expressed in Escherichia coli; Metallosphaera sedula [Hawkins 2014]

Purification:
- purification under strictly anaerobic conditions; Clostridium kluyveri [Scherf 1994]
- recombinant C-terminally Strep-tagged wild-type and mutant enzymes from Escherichia coli strain BL21(DE3) by affinity chromatography; Clostridium aminobutyricum [Zhang 2015]
- using anaerobic conditions; Clostridium aminobutyricum [Scherf 1993]

Renaturation:
- enzyme is inactivated by dithionite, oxidation with potassium hexacyanoferrate(III) results in up to 84% reactivation; Clostridium kluyveri [Scherf 1994]

Names used:
- 4-hydroxybutyryl-CoA dehydratase; Clostridium aminobutyricum [Zhang 2015]
- 4-hydroxybutyryl-coenzyme A dehydratase; Clostridium aminobutyricum [Zhang 2015]
- 4HBD; Clostridium aminobutyricum [Zhang 2015]
- AbfD; Clostridium aminobutyricum [Gerhardt 2000, Zhang 2015]
- Igni_0595 (locus name); Ignicoccus hospitalis [Huber 2008]
- Msed_1321 (locus name); Metallosphaera sedula [Hawkins 2014]
- Tneu_0422 (locus name); Pyrobaculum neutrophilum [Ramos-Vera 2010]

References:
[Scherf 1994] Scherf, U.; Söhling, B.; Gottschalk, G.; Linder, D.; Buckel, W. Succinate-ethanol fermentation in Clostridium kluyveri: purification, characterisation of 4-hydroxybutyryl-CoA dehydratase/vinylacetyl-CoA DELTA3-DELTA2-isomerase (1994), Arch. Microbiol., 161, 239-245.
[Scherf 1993] Scherf, U.; Buckel, W. Purification and properties of an iron-sulfur and FAD-containing 4-hydroxybutyryl-CoA dehydratase/vinylacetyl-CoA DELTA3-DELTA2-isomerase from Clostridium aminobutyricum (1993), Eur. J. Biochem., 215, 421-429.
[Friedrich 2008] Friedrich, P.; Darley, D.J.; Golding, B.T.; Buckel, W. The complete stereochemistry of the enzymatic dehydration of 4-hydroxybutyryl coenzyme A to crotonyl coenzyme A (2008), Angew. Chem., 47, 3254-3257.
[Gerhardt 2000] Gerhardt, A.; Cinkaya, I.; Linder, D.; Huisman, G.; Buckel, W. Fermentation of 4-aminobutyrate by Clostridium aminobutyricum: cloning of two genes involved in the formation and dehydration of 4-hydroxybutyryl-CoA (2000), Arch. Microbiol., 174, 189-199.
[Mueh 1996] Mueh, U.; Cinkaya, I.; Albracht, S.P.J.; Buckel, W. 4-Hydroxybutyryl-CoA dehydratase from Clostridium aminobutyricum: Characterization of FAD and iron-sulfur clusters involved in an overall non-redox reaction (1996), Biochemistry, 35, 11710-11718.
[Cinkaya 1997] Cinkaya, I.; Buckel, W.; Medina, M.; Gomez-Moreno, C.; Cammack, R. Electron-nuclear double resonance spectroscopy investigation of 4-hydroxybutyryl-CoA dehydratase from Clostridium aminobutyricum: Comparison with other flavin radical enzymes (1997), Biol. Chem., 378, 843-849.
[Scott 2004] Scott, R.; Naeser, U.; Friedrich, P.; Selmer, T.; Buckel, W.; Golding, B.T. Stereochemistry of hydrogen removal from the unactivated' C-3 position of 4-hydroxybutyryl-CoA catalysed by 4-hydroxybutyryl-CoA dehydratase (2004), Chem. Commun. (Camb. ), 2004, 1210-1211.
[Muh 1997] Muh, U.; Buckel, W.; Bill, E. Moessbauer study of 4-hydroxybutyryl-CoA dehydratase. Probing the role of an iron-sulfur cluster in an overall non-redox reaction (1997), Eur. J. Biochem., 248, 380-384.
[Willadsen 1990] Willadsen, P.; Buckel, W. Assay of 4-hydroxybutyryl-CoA dehydratase from Clostridium aminobutyricum (1990), FEMS Microbiol. Lett., 70, 187-191.
[Martins 2004] Martins, B.M.; Dobbek, H.; Cinkaya, I.; Buckel, W.; Messerschmidt, A. Crystal structure of 4-hydroxybutyryl-CoA dehydratase: Radical catalysis involving a [4Fe-4S] cluster and flavin (2004), Proc. Natl. Acad. Sci. USA, 101, 15645-15649.
[Berg 2007] Berg, I.A.; Kockelkorn, D.; Buckel, W.; Fuchs, G. A 3-hydroxypropionate/4-hydroxybutyrate autotrophic carbon dioxide assimilation pathway in Archaea (2007), Science, 318, 1782-1786.
[Hawkins 2014] Hawkins, A.B.; Adams, M.W.; Kelly, R.M. Conversion of 4-hydroxybutyrate to acetyl coenzyme A and its anapleurosis in the Metallosphaera sedula 3-hydroxypropionate/4-hydroxybutyrate carbon fixation pathway (2014), Appl. Environ. Microbiol., 80, 2536-2545.
[Ramos-Vera 2010] Ramos-Vera, W.H.; Labonte, V.; Weiss, M.; Pauly, J.; Fuchs, G. Regulation of autotrophic CO2 fixation in the archaeon Thermoproteus neutrophilus (2010), J. Bacteriol., 192, 5329-5340.
[Huber 2008] Huber, H.; Gallenberger, M.; Jahn, U.; Eylert, E.; Berg, I.A.; Kockelkorn, D.; Eisenreich, W.; Fuchs, G. A dicarboxylate/4-hydroxybutyrate autotrophic carbon assimilation cycle in the hyperthermophilic archaeum Ignicoccus hospitalis (2008), Proc. Natl. Acad. Sci. USA, 105, 7851-7856.
[Zhang 2015] Zhang, J.; Friedrich, P.; Pierik, A.J.; Martins, B.M.; Buckel, W. Substrate-induced radical formation in 4-hydroxybutyryl coenzyme A dehydratase from Clostridium aminobutyricum (2015), Appl. Environ. Microbiol., 81, 1071-1084 .